A mathematical model (Homo sapiens; Rattus norvegicus; Mus musculus)

Compartments: extracellular (size 1) GO:0005615; endosome (size 1) GO:0031904; neuroplasm (size 1) GO:0005829, GO:0043679

Species
- tot_free_BoNT/A [extracellular]: symbol BoNT; fixed; KEGG C07946
- bulk_BoNT/A [extracellular]: symbol bulk; initial 1; KEGG C07946
- free_BoNT/A [extracellular]: symbol free; initial 0; KEGG C07946
- bound_BoNT/A [extracellular]: symbol bound; initial 0; KEGG C07946
- transloc_BoNT/A [endosome]: symbol translocate; initial 0; KEGG C07946
- lytic_BoNT/A [neuroplasm]: symbol lytic; initial 0; KEGG C07946

Reactions
1. endocytosis: bound_BoNT/A [extracellular] => transloc_BoNT/A [endosome]
   rate = kT * bound * extracellular
   with kT = 0.141 perminute
   Reactome REACT_11086.1
2. translocation: transloc_BoNT/A [endosome] => lytic_BoNT/A [neuroplasm]
   rate = kL * translocate * endosome
   with kL = 0.013 perminute
   Reactome REACT_11085.1
3. binding: free_BoNT/A [extracellular] => bound_BoNT/A [extracellular]
   rate = kB * free * extracellular
   with kB = 0.058 perminute
   Reactome REACT_11084.1
4. bulk_movement: bulk_BoNT/A [extracellular] => free_BoNT/A [extracellular]
   rate = kS * bulk * extracellular
   with kS = 0.00015 perminute
   GO:0006858

Rules and equations
- tension = 1 - lytic
- BoNT = bulk + free

This is Lebeda2008_BoTN_Paralysis_4stepModel (BioModels BIOMD0000000178).

Organism: Homo sapiens; Rattus norvegicus; Mus musculus
Publication: PMID 18551355
Annotated as: Reactome REACT_11184.1, GO:0032223, GO:0033264, GO:0006898, GO:0009405, DOID:11976

This model is the 4-step model from the article:
Onset dynamics of type A botulinum neurotoxin-induced paralysis.
Lebeda FJ, Adler M, Erickson K, Chushak Y J Pharmacokinet Pharmacodyn2008 Jun; 35(3): 251-67 18551355,
Abstract:
Experimental studies have demonstrated that botulinum neurotoxin serotype A (BoNT/A) causes flaccid paralysis by a multi-step mechanism. Following its binding to specific receptors at peripheral cholinergic nerve endings, BoNT/A is internalized by receptor-mediated endocytosis. Subsequently its zinc-dependent catalytic domain translocates into the neuroplasm where it cleaves a vesicle-docking protein, SNAP-25, to block neurally evoked cholinergic neurotransmission. We tested the hypothesis that mathematical models having a minimal number of reactions and reactants can simulate published data concerning the onset of paralysis of skeletal muscles induced by BoNT/A at the isolated rat neuromuscular junction (NMJ) and in other systems. Experimental data from several laboratories were simulated with two different models that were represented by sets of coupled, first-order differential equations. In this study, the 3-step sequential model developed by Simpson (J Pharmacol Exp Ther 212:16-21,1980) was used to estimate upper limits of the times during which anti-toxins and other impermeable inhibitors of BoNT/A can exert an effect. The experimentally determined binding reaction rate was verified to be consistent with published estimates for the rate constants for BoNT/A binding to and dissociating from its receptors. Because this 3-step model was not designed to reproduce temporal changes in paralysis with different toxin concentrations, a new BoNT/A species and rate (k(S)) were added at the beginning of the reaction sequence to create a 4-step scheme. This unbound initial species is transformed at a rate determined by k(S) to a free species that is capable of binding. By systematically adjusting the values of k(S), the 4-step model simulated the rapid decline in NMJ function (k(S) >or= 0.01), the less rapid onset of paralysis in mice following i.m. injections (k (S) = 0.001), and the slow onset of the therapeutic effects of BoNT/A (k(S) < 0.001) in man. This minimal modeling approach was not only verified by simulating experimental results, it helped to quantitatively define the time available for an inhibitor to have some effect (t(inhib)) and the relation between this time and the rate of paralysis onset. The 4-step model predicted that as the rate of paralysis becomes slower, the estimated upper limits of (t(inhib)) for impermeable inhibitors become longer. More generally, this modeling approach may be useful in studying the kinetics of other toxins or viruses that invade host cells by similar mechanisms, e.g., receptor-mediated endocytosis.
Model updated by Viji on 07/09/2010.
This model is the extended model of BIOMD0000000267, which itself is the reduced form of the model developed by Simpson 1980; PMID 6243359
.